(5Z,8Z,11Z,14Z,17Z)-eicosapentaenoate + 2 O2 = prostaglandin G3
Rhea reaction RHEA:50444

Left side:
- (5Z,8Z,11Z,14Z,17Z)-eicosapentaenoate [all-cis-5,8,11,14,17-icosapentaenoate]: CHEBI:58562; formula C20H29O2, charge -1; SMILES CC/C=C\C/C=C\C/C=C\C/C=C\C/C=C\CCCC(=O)[O-]
- 2 x O2 [dioxygen]: CHEBI:15379; formula O2, charge 0; SMILES O=O
Right side:
- prostaglandin G3 [prostaglandin G3(1−)]: CHEBI:133133; formula C20H29O6, charge -1; SMILES CC/C=C\C[C@@H](/C=C/[C@@H]1[C@@H](C/C=C\CCCC(=O)[O-])[C@@H]2C[C@H]1OO2)OO
Reaction SMILES (left to right): CC/C=C\C/C=C\C/C=C\C/C=C\C/C=C\CCCC(=O)[O-].O=O.O=O>>CC/C=C\C[C@@H](/C=C/[C@@H]1[C@@H](C/C=C\CCCC(=O)[O-])[C@@H]2C[C@H]1OO2)OO
Status: approved, chemically balanced.

Enzymes curated in Swiss-Prot (9 proteins, 9 organisms):
- Bos taurus (Bovine): PTGS2, Prostaglandin G/H synthase 2 (O62698; physiological direction left-to-right; by similarity)
- Cavia porcellus (Guinea pig): PTGS2, Prostaglandin G/H synthase 2 (P70682; physiological direction left-to-right; by similarity)
- Equus caballus (Horse): PTGS2, Prostaglandin G/H synthase 2 (O19183; physiological direction left-to-right; by similarity)
- Homo sapiens (Human): PTGS2, Prostaglandin G/H synthase 2 (P35354; physiological direction left-to-right; curator inference; PMID:19540099, PMID:17519235)
- Mus musculus (Mouse): Ptgs2, Prostaglandin G/H synthase 2 (Q05769; physiological direction left-to-right; by similarity)
- Neogale vison (American mink) (Mustela vison): PTGS2, Prostaglandin G/H synthase 2 (O62725; physiological direction left-to-right; by similarity)
- Oryctolagus cuniculus (Rabbit): PTGS2, Prostaglandin G/H synthase 2 (O02768; physiological direction left-to-right; by similarity)
- Ovis aries (Sheep): PTGS2, Prostaglandin G/H synthase 2 (P79208; physiological direction left-to-right; by similarity)
- Rattus norvegicus (Rat): Ptgs2, Prostaglandin G/H synthase 2 (P35355; physiological direction left-to-right; by similarity)

Literature: PMID:19540099, PMID:26771963
